# H4C2 (H4 clustered histone 2)

Organism: Homo sapiens
Source: CollecTRI2
Regulator class: other regulator or complex
Content: signed links from curated resources and from text mining of abstracts (ExTRI2); counts in brackets are statements of an increase or a decrease

Targets with no sign in the literature, given a positive sign by the database's default rules (11):
- ANKRD37 (ankyrin repeat domain 37): IntAct; PMID 23746844
- ATOH1 (atonal bHLH transcription factor 1): IntAct; PMID 25490446
- CCL2 (C-C motif chemokine ligand 2): IntAct; PMID 22820162
- FOXO3 (forkhead box O3): IntAct; PMID 25065622
- FOXP3 (forkhead box P3): IntAct; PMID 26365427
- GLI1 (GLI family zinc finger 1): IntAct; PMID 25490446
- HES5 (hes family bHLH transcription factor 5): IntAct; PMID 25490446
- IL9 (interleukin 9): IntAct; PMID 26365427
- SPHK1 (sphingosine kinase 1): IntAct; PMID 24759103
- STC2 (stanniocalcin 2): IntAct; PMID 23746844
- TGFBR2 (transforming growth factor beta receptor 2): IntAct; PMID 19088080
